Pathway figure: Regulatory model of methylcitrate pathway by RegX3 in Mycobacteria
Paper: RegX3-Mediated Regulation of Methylcitrate Cycle in Mycobacterium smegmatis. Jin-Feng Pei, et al. Front Microbiol. 2021;12:619387. PMC7884335, F8
Automatic matches of the figure's words to Homo sapiens gene names (unchecked): KLK4, CLEC4D

Caption: Regulatory model of methylcitrate pathway by RegX3 in Mycobacteria. Phosphate-responsive RegX3 and propionate-responsive PrpR competitively regulate the transcription of prpDBC operon involved in methylcitrate pathway (MCS, MCD, and MCL), which play an important role in metabolism of cholesterol and fatty acids as the main nutrient sources of mycobacteria during infection. It was suggested that RegX3 contributed to establish a direct association between phosphate and carbon metabolisms, and also modulate the C-P balance in mycobacteria. The wave lines indicate transmembrane transport. The fold line with arrow indicates signal stimulus. The red lines with arrows indicate positive transcriptional regulation while the light blue lines with arrows indicate compound synthesis process.
